diadinoxanthin and diatoxanthin interconversion

2 reactions in ModelSEED biochemistry, ordered through shared intermediates.

1. unnamed reaction (rxn42949): H2O + Diatoxanthin => L-Ascorbate + H+ + Diadinoxanthin. EC 1.23.5.-
2. unnamed reaction (rxn47567): NADPH + O2 + H+ + Diatoxanthin => H2O + NADP + Diadinoxanthin

Classes: Interconversions; C40 Carotenoid Biosynthesis; Tetraterpenoid Biosynthesis; Carotenoid Biosynthesis; Activation/Inactivation/Interconversion; Terpenoid Biosynthesis; Secondary Metabolite Biosynthesis